Text mining of the figure suggests these Homo sapiens genes: EP300, MDM2, PRKDC, SMAD3, RBX1, CUL1, SMAD4, PTTG1, SKP2, TP53, CHEK2, CHEK1, YWHAG, PCNA, CCNE1, CCNH, CDK2, CDK7, RB1, WEE1, ABL1, RBL1, E2F1, TFDP3, CDC7, ELL, CHRD, NOG, AMH, PARN, TNF, THBS3, THBS1, THBS4, THBS2, SKP1, TFDP1, MYC, DCN, SP1, RHOA, PPP2CA, ACVRL1, ACVR1, FST, ACVR2B, ACVR2A, PITX2, NODAL

Caption: Observation of the differentially expressed genes on the human cell cycle (A) and transforming growth factor beta (TGF-β) signaling pathways (B) modified from Kyoto Encyclopedia of Genes and Genomes (KEGG) (www.genome.jp/kegg/kegg1.html). The gene names were mapped to the pathway based on information provided by KEGG. Differentially expressed genes are denoted in bold italics. Color images available online at www.liebertonline.com/ten.
Paper: Differential Gene Expression in Adipose Stem Cells Cultured in Allogeneic Human Serum Versus Fetal Bovine Serum. Bettina Lindroos, et al. Tissue Eng Part A. 2010 Jul;16(7):2281-2294. PMC2928709, FIG. 4
Pathway figure: Observation of the differentially expressed genes on the human cell cycle (A) and transforming growth factor beta (TGFB) signaling pathways (B) modified from Kyoto Encyclopedia of Genes and Genomes (KEGG) (www.genome.jp/kegg/kegg1.html)
